arcaine
Rattus norvegicus, Comparative Toxicogenomics Database, MeSH C006624

Effects on cell and tissue processes:
- arcaine results in increased histamine secretion mediated by immunoglobulin, in Mast Cells (PMID 10431764)
- Benzalkonium Compounds inhibits the reaction [arcaine results in increased histamine secretion mediated by immunoglobulin], in Mast Cells (PMID 10431764)
- Pertussis Toxin inhibits the reaction [arcaine results in increased histamine secretion mediated by immunoglobulin], in Mast Cells (PMID 10431764)
- Sialic Acids affects the reaction [arcaine results in increased histamine secretion mediated by immunoglobulin], in Mast Cells (PMID 10431764)
- streptolysin O promotes the reaction [arcaine results in increased histamine secretion mediated by immunoglobulin], in Mast Cells (PMID 10431764)
